(Gal)3 (GalNAc)1 (GlcNAc)3 (LFuc)2
KEGG glycan G02222

## Properties
- Mass: 1609.5
- Composition: (Gal)3 (GalNAc)1 (GlcNAc)3 (LFuc)2

## Cross-references
- CCSD
- GlyTouCan: G71999UY
- JCGGDB: JCGG-STR009294
